DLS1 (SGD:S000003601)
GO-CAM causal activity model. Organism: Saccharomyces cerevisiae S288C.

Annotated activities:
- DLS1 has no recorded molecular function [no data found: GO_REF:0000015]
- DLS1 acts in subtelomeric heterochromatin formation [mutant phenotype: PMID 14673157]
Other statements:
- DLS1 (located in nucleus) [high throughput direct assay: PMID 14562095]
- DLS1 (part of CHRAC) [direct assay: PMID 15024052]